RECQL: innate immunity interactions
Curated in InnateDB. Organism: Homo sapiens.

RECQL interacts with CDK6 (physical association; CDK6 dna). chromatin immunoprecipitation assay, epithelial cell, breast adenocarcinoma cell line, PMID 24932474
RECQL interacts with EBNA1BP2 (physical association). chromatin immunoprecipitation assay, epithelial cell, breast adenocarcinoma cell line, PMID 24932474
RECQL interacts with EZR (physical association; EZR dna). chromatin immunoprecipitation assay, epithelial cell, breast adenocarcinoma cell line, PMID 24932474
RECQL interacts with ITGA2 (physical association; ITGA2 dna). chromatin immunoprecipitation assay, epithelial cell, breast adenocarcinoma cell line, PMID 24932474
RECQL interacts with ITGA3 (physical association; ITGA3 dna). chromatin immunoprecipitation assay, epithelial cell, breast adenocarcinoma cell line, PMID 24932474
RECQL interacts with RRAS (physical association; RRAS dna). chromatin immunoprecipitation assay, epithelial cell, breast adenocarcinoma cell line, PMID 24932474